Protein: F3 (coagulation factor III, tissue factor)
Species: Mus musculus
Database: PhosphoSitePlus regulatory sites
Protein type: Cell surface; Membrane protein, integral
UniProt: P20352

Modified sites with a known effect (1):
- S247 phosphorylation: VCTEQWKsFLGETLI | process: cell growth, induced; apoptosis, inhibited | PMID 34359738
